MNXR172626: versatile peroxidase

Reaction: 2,6-Dimethoxybenzoquinone + 2 H2O = H2O2 + 1,4-dihydroxy-2,6-dimethoxybenzene
Mass and charge balanced.
EC numbers: 1.11.1.16 (versatile peroxidase)

The same reaction in each source database:
- SABIO-RK 14803: H2O2 + 2,6-Dimethoxyhydroquinone = 2 H2O + 2,6-Dimethoxybenzoquinone
